Organism: Mus musculus
Source: Phospho.ELM

Substrates and sites (1):
- Ikbkg (inhibitor of kappaB kinase gamma): S369 PPLLPAPAHHSFHLALSNQRR; PMID 11971901

Kinase or kinase group: IKK group
